Pathway figure: Tirzepatide—Friend or Foe in Diabetic Cancer Patients?
Paper: Tirzepatide—Friend or Foe in Diabetic Cancer Patients?. Samson Mathews Samuel, et al. Biomolecules. 2022 Nov;12(11):1580. PMC9687454, F3

Caption: Possible pro-oncogenic effect of tirzepatide (TRZD) on the thyroid gland. TRZD via GLP-1R or GIPR activation leads to an increase in the intracellular levels of cAMP and protein kinase A activation, which drives the expression and secretion of calcitonin. The sustained activation of these receptors and release of calcitonin is accompanied by C-cell hyperplasia and transformation into C-cell adenomas and MTC. The black arrows indicate the pathway and flow of components involved in the pathway. The green upward arrow indicates an increase, while the red downward arrow indicates a decrease. Created with Biorender.com (accessed on 13 September 2022).
